# transforming growth factor beta-3
KEGG ortholog K13377
Symbol: TGFB3

Pathways:
MAPK signaling pathway (map04010)
Cytokine-cytokine receptor interaction (map04060)
FoxO signaling pathway (map04068)
Cell cycle (map04110)
Cellular senescence (map04218)
TGF-beta signaling pathway (map04350)
Hippo signaling pathway (map04390)
AGE-RAGE signaling pathway in diabetic complications (map04933)
Leishmaniasis (map05140)
Chagas disease (map05142)
Malaria (map05144)
Toxoplasmosis (map05145)
Amoebiasis (map05146)
Tuberculosis (map05152)
Hepatitis B (map05161)
Human T-cell leukemia virus 1 infection (map05166)
Pathways in cancer (map05200)
Colorectal cancer (map05210)
Renal cell carcinoma (map05211)
Pancreatic cancer (map05212)
Chronic myeloid leukemia (map05220)
Hepatocellular carcinoma (map05225)
Gastric cancer (map05226)
Inflammatory bowel disease (map05321)
Rheumatoid arthritis (map05323)
Hypertrophic cardiomyopathy (map05410)
Dilated cardiomyopathy (map05414)
Diabetic cardiomyopathy (map05415)

Diseases:
Allograft rejection (H00083)
Graft-versus-host disease (H00084)
Arrhythmogenic right ventricular cardiomyopathy (H00293)
Ossification of the posterior longitudinal ligament of spine (H00431)
Loeys-Dietz syndrome (H00800)
Rienhoff syndrome (H01385)

Functional classification:
KEGG Orthology (KO) > Brite Hierarchies > Protein families: signaling and cellular processes > Cytokines and neuropeptides
Cytokines and neuropeptides > Cytokines > Transforming growth factors (RSTK binding)

Genes in model organisms:
Homo sapiens (human): TGFB3
Mus musculus (house mouse): Tgfb3
Rattus norvegicus (rat): Tgfb3
Danio rerio (zebrafish): tgfb3

References:
ten Dijke P et al. Identification of another member of the transforming growth factor type beta gene family. Proc Natl Acad Sci U S A 85:4715-9 (1988) PMID:3164476
Bocharov EV et al. Dynamics-modulated biological activity of transforming growth factor beta3. J Biol Chem 277:46273-9 (2002) doi:10.1074/jbc.M206274200
Derynck R et al. A new type of transforming growth factor-beta, TGF-beta 3. EMBO J 7:3737-43 (1988) PMID:3208746
